Left side:
- 4-hydroxyestrone: CHEBI:87602; formula C18H22O3, charge 0; SMILES C[C@]12CC[C@@H]3c4ccc(O)c(O)c4CC[C@H]3[C@@H]1CCC2=O
- S-adenosyl-L-methionine [S-adenosyl-L-methionine zwitterion]: CHEBI:59789; formula C15H23N6O5S, charge 1; SMILES C[S+](CC[C@H]([NH3+])C(=O)[O-])C[C@H]1O[C@@H](n2cnc3c(N)ncnc32)[C@H](O)[C@@H]1O
Right side:
- 4-methoxyestrone: CHEBI:136972; formula C19H24O3, charge 0; SMILES COc1c(O)ccc2c1CC[C@@H]1[C@@H]2CC[C@]2(C)C(=O)CC[C@@H]12
- S-adenosyl-L-homocysteine [S-adenosyl-L-homocysteine zwitterion]: CHEBI:57856; formula C14H20N6O5S, charge 0; SMILES Nc1ncnc2c1ncn2[C@@H]1O[C@H](CSCC[C@H]([NH3+])C(=O)[O-])[C@@H](O)[C@H]1O
- H(+) [hydron]: CHEBI:15378; formula H, charge 1; SMILES [H+]
Reaction SMILES (left to right): [H][C@@]12CCC3=C(C=CC(O)=C3O)[C@@]1([H])CC[C@]1(C)C(=O)CC[C@@]21[H].C[S+](CC[C@H]([NH3+])C(=O)[O-])C[C@H]1O[C@@H](N2C=NC3=C2N=CN=C3N)[C@H](O)[C@@H]1O>>[H][C@@]12CCC3=C(C=CC(O)=C3OC)[C@@]1([H])CC[C@]1(C)C(=O)CC[C@@]21[H].NC1=NC=NC2=C1N=CN2[C@@H]1O[C@H](CSCC[C@H]([NH3+])C(=O)[O-])[C@@H](O)[C@H]1O.[H+]
Status: approved, chemically balanced.

Enzymes curated in Swiss-Prot (6 proteins, 6 organisms):
- Homo sapiens (Human): COMT, Catechol O-methyltransferase (P21964; physiological direction left-to-right; experimental; PMID:11559542)
- Bos taurus (Bovine): COMT, Catechol O-methyltransferase (A7MBI7; physiological direction left-to-right; by similarity)
- Equus caballus (Horse): COMT, Catechol O-methyltransferase (Q5H879; physiological direction left-to-right; by similarity)
- Mus musculus (Mouse): Comt, Catechol O-methyltransferase (O88587; physiological direction left-to-right; by similarity)
- Rattus norvegicus (Rat): Comt, Catechol O-methyltransferase (P22734; physiological direction left-to-right; by similarity)
- Sus scrofa (Pig): COMT, Catechol O-methyltransferase (Q99028; physiological direction left-to-right; by similarity)

Literature: PMID:11559542

These participants make up RHEA:53104: 4-hydroxyestrone + S-adenosyl-L-methionine = 4-methoxyestrone + S-adenosyl-L-homocysteine + H(+)
